EC 2.3.1.131: glucarate O-hydroxycinnamoyltransferase

Reaction catalysed:
- D-glucarate + (E)-sinapoyl-CoA = 2-O-[(E)-sinapoyl]-D-glucarate + CoA
Comments:
- 4-coumaroyl-CoA, feruloyl-CoA and caffeoyl-CoA can also act as donors, more slowly.
Class: Transferases (EC 2.-.-.-) > Acyltransferases (EC 2.3.-.-) > Transferring groups other than amino-acyl groups (EC 2.3.1.-)
Rhea reactions: D-glucarate + (E)-sinapoyl-CoA = 2-O-[(E)-sinapoyl]-D-glucarate + CoA (RHEA:23308)
